Equation: N,N-dimethylaniline + NADPH + O2 + H(+) = N,N-dimethylaniline N-oxide + NADP(+) + H2O
Left side:
- N,N-dimethylaniline: CHEBI:16269; formula C8H11N, charge 0; SMILES CN(C)c1ccccc1
- NADPH [NADPH(4−)]: CHEBI:57783; formula C21H26N7O17P3, charge -4; SMILES NC(=O)C1=CN([C@@H]2O[C@H](COP(=O)([O-])OP(=O)([O-])OC[C@H]3O[C@@H](n4cnc5c(N)ncnc54)[C@H](OP(=O)([O-])[O-])[C@@H]3O)[C@@H](O)[C@H]2O)C=CC1
- O2 [dioxygen]: CHEBI:15379; formula O2, charge 0; SMILES O=O
- H(+) [hydron]: CHEBI:15378; formula H, charge 1; SMILES [H+]
Right side:
- N,N-dimethylaniline N-oxide: CHEBI:17735; formula C8H11NO, charge 0; SMILES C[N+](C)([O-])c1ccccc1
- NADP(+) [NADP(3−)]: CHEBI:58349; formula C21H25N7O17P3, charge -3; SMILES NC(=O)c1ccc[n+]([C@@H]2O[C@H](COP(=O)([O-])OP(=O)([O-])OC[C@H]3O[C@@H](n4cnc5c(N)ncnc54)[C@H](OP(=O)([O-])[O-])[C@@H]3O)[C@@H](O)[C@H]2O)c1
- H2O [water]: CHEBI:15377; formula H2O, charge 0; SMILES O
Reaction SMILES (left to right): CN(C)C1=CC=CC=C1.NC(=O)C1=CN([C@@H]2O[C@H](COP(=O)([O-])OP(=O)([O-])OC[C@H]3O[C@@H](N4C=NC5=C4N=CN=C5N)[C@H](OP(=O)([O-])[O-])[C@@H]3O)[C@@H](O)[C@H]2O)C=CC1.O=O.[H+]>>CN(C)(=O)C1=CC=CC=C1.NC(=O)C1=CC=C[N+]([C@@H]2O[C@H](COP(=O)([O-])OP(=O)([O-])OC[C@H]3O[C@@H](N4C=NC5=C4N=CN=C5N)[C@H](OP(=O)([O-])[O-])[C@@H]3O)[C@@H](O)[C@H]2O)=C1.[H]O[H]
Status: approved, chemically balanced.

Enzymes curated in Swiss-Prot (22 proteins, 10 organisms):
- Cavia porcellus (Guinea pig): FMO5 (P49109; physiological direction left-to-right; experimental; PMID:7872795); FMO3 (P49328; physiological direction left-to-right; experimental; PMID:2369122)
- Homo sapiens (Human): FMO3 (P31513; physiological direction left-to-right; experimental; PMID:9536088); FMO5 (P49326; physiological direction left-to-right; experimental; PMID:7872795); FMO1 (Q01740; physiological direction left-to-right; by similarity)
- Macaca mulatta (Rhesus macaque): FMO2 (Q28505; physiological direction left-to-right; experimental; PMID:11302936); FMO3 (Q8SPQ7; physiological direction left-to-right; by similarity)
- Oryctolagus cuniculus (Rabbit): FMO2 (P17635; physiological direction left-to-right; experimental; PMID:11302936, PMID:3785145); FMO1 (P17636; physiological direction left-to-right; by similarity); FMO3 (P32417; physiological direction left-to-right; by similarity); FMO5 (Q04799; physiological direction left-to-right; experimental; PMID:7872795)
- Rattus norvegicus (Rat): Fmo1 (P36365; physiological direction left-to-right; experimental; PMID:8504165); Fmo5 (Q8K4C0; physiological direction left-to-right; by similarity); Fmo3 (Q9EQ76; physiological direction left-to-right; by similarity)
- Sus scrofa (Pig): FMO1 (P16549; physiological direction left-to-right; experimental; PMID:7758472)
- Bos taurus (Bovine): FMO3 (Q8HYJ9; physiological direction left-to-right; by similarity)
- Canis lupus familiaris (Dog) (Canis familiaris): FMO3 (Q95LA1; physiological direction left-to-right; by similarity); FMO1 (Q95LA2; physiological direction left-to-right; by similarity)
- Mus musculus (Mouse): Fmo1 (P50285; physiological direction left-to-right; by similarity); Fmo3 (P97501; physiological direction left-to-right; by similarity); Fmo5 (P97872; physiological direction left-to-right; by similarity)
- Pan troglodytes (Chimpanzee): FMO3 (Q7YS44; physiological direction left-to-right; by similarity)

Literature: PMID:3262153, PMID:16402899, PMID:3949735, PMID:7672012

Enzyme classification: EC 1.14.13.8, flavin-containing monooxygenase
Gene Ontology function: GO:0004499 N,N-dimethylaniline monooxygenase activity
Cross-references: MetaCyc 1.14.13.8-RXN; KEGG R03344
Rhea entry RHEA:24468.
